Regulon: IscR regulon
Organism: Serratia proteamaculans 568
Source: RegPrecise 3
Regulator type: Transcription factor
Regulation mode: activator (repressor)
Size: 10 genes in 3 operons
Method: comparative genomics reconstruction; positions are relative to the first gene's start codon
Biological process: Iron-sulfur cluster biogenesis
Effector: Iron-sulfur cluster redox state
Regulator family: Rrf2
Regulator locus tag: Spro_3628
Regulog: IscR - Enterobacteriales

Regulated operons:
- nfuA. Site: ATAACCTAGTATAGAAGTCAACTAT at -46 (score 5.7). Genes: nfuA (Spro_4634): NfuA Fe-S protein maturation.
- erpA. Site: ATACTTGAACGCAACACTCAGGTAT at -97 (score 5.5). Genes: erpA (Spro_0783): ErpA, essential respiratory protein A / probable iron binding protein from the HesB_IscA_SufA family.
- iscR-iscS-iscU-iscA-hscB-hscA-fdx-yfhJ. Sites: ATACTTGAGTAAATTACTAGGTTAA at -94 (score 5.4); ATAGTTGACTGATTTACTCAGGAAT at -69 (score 6.2). Genes: iscR (Spro_3628): Iron-sulfur cluster regulator IscR; iscS (Spro_3627): Cysteine desulfurase (EC 2.8.1.7), IscS subfamily; iscU (Spro_3626): Iron-sulfur cluster assembly scaffold protein IscU; iscA (Spro_3625): Iron binding protein IscA for iron-sulfur cluster assembly; hscB (Spro_3624): co-chaperone protein HscB; hscA (Spro_3623): Chaperone protein HscA; fdx (Spro_3622): ferredoxin, 2Fe-2S type, ISC system; yfhJ (Spro_3621): putative Fe-S cluster assembly protein.
